PSMC5 (Homo sapiens): relations recorded in PhosphoSitePlus

PSMC5 has its phosphorylation controlled by PRKACA [PMID 17565987, 23186163, 23275441, 23749302, 25159151].